Gpr37l1 (MGI:MGI:1928503)
Organism: Mus musculus
Type: Gene Ontology causal activity model

Annotated activities:
- Gpr37l1 acts causally upstream of or within negative regulation of smoothened signaling pathway [PMID 24062445]
- Gpr37l1 acts causally upstream of or within negative regulation of neuron differentiation [PMID 24062445]
- Gpr37l1 acts causally upstream of or within negative regulation of astrocyte differentiation [PMID 24062445]
- Gpr37l1 acts causally upstream of or within positive regulation of cerebellar granule cell precursor proliferation [PMID 24062445]
- Gpr37l1 has protein binding; input Ptch1; occurs in Bergmann glial cell [PMID 24062445]
Other statements:
- Gpr37l1 (located in plasma membrane (part of Bergmann glial cell; part of cerebellum)) [PMID 24062445]
- Gpr37l1 (part of signaling receptor complex) [PMID 23382219]